5-Formyluracil (cpd17397) in ModelSEED biochemistry

formula C5H4N2O3, charge 0; SMILES O=Cc1c[nH]c(=O)[nH]c1=O; InChIKey OHAMXGZMZZWRCA-UHFFFAOYSA-N

Synonyms: Uracil 5-carbaldehyde

KEGG C17206

Formed in:
- O2 + 2-Oxoglutarate + 5-Hydroxymethyluracil => H2O + CO2 + Succinate + 5-Formyluracil (rxn14323, EC 1.14.11.6)
- 5-Formyluracil [inside] <=> 5-Formyluracil [outside] (rxn32495)
Consumed in:
- O2 + 2-Oxoglutarate + 5-Formyluracil => CO2 + Succinate + H+ + Uracil 5-carboxylate (rxn13969, EC 1.14.11.6)